Organisms with evidence: Homo sapiens
Source: MetaCyc
The source copy stores no step order; order and directions below are inferred from shared metabolites.

Reactions in order:
1. UDP-α-D-glucose + a sphingosine ceramide => a β-D-glucosyl-N-acylsphingosine + UDP + H+ (EC 2.4.1.80)
   enzyme: ceramide glucosyltransferase [Homo sapiens], encoded by UGCG (Q16739); located in membrane, endoplasmic reticulum, cytoplasm, extracellular space
2. UDP-α-D-galactose + a β-D-glucosyl-N-acylsphingosine => a lactosylceramide + H+ + UDP (EC 2.4.1.274)
   enzyme: glucosylceramide β-1,4-galactosyltransferase [Homo sapiens], encoded by B4GALT6 (Q9UBX8)
3. CMP-N-acetyl-β-neuraminate + a lactosylceramide => a ganglioside GM3 + CMP + H+ (EC 2.4.3.9)
   enzyme: lactosylceramide α-2,3-sialyltransferase [Homo sapiens], encoded by ST3GAL5 (UNQ2510/PRO5998); located in plasma membrane (sensu Animalia), Golgi apparatus
4. CMP-N-acetyl-β-neuraminate + a ganglioside GM3 => a ganglioside GD3 + CMP + H+ (EC 2.4.3.8)
   enzyme: ganglioside GM3 α-2,8-sialyltransferase [Homo sapiens], encoded by ST8SIA1 (Q92185); located in membrane, Golgi apparatus
5. CMP-N-acetyl-β-neuraminate + a ganglioside GD3 => a ganglioside GT3 + CMP + H+ (EC 2.4.3.8)
   enzyme: ganglioside GD3 α-2,8-sialyltransferase [Homo sapiens], encoded by ST8SIA1 (Q92185); located in membrane, Golgi apparatus
6. UDP-N-acetyl-α-D-galactosamine + a ganglioside GT3 => a ganglioside GT2 + H+ + UDP (EC 2.4.1.92)
   enzyme: ganglioside GT3 β-1,4 N-acetylgalactosaminyltransferase [Homo sapiens], encoded by B4GALNT1 (Q00973); located in membrane, Golgi apparatus
7. UDP-α-D-galactose + a ganglioside GT2 => a ganglioside GT1c + UDP + H+ (EC 2.4.1.62)
   enzyme: ganglioside GT2 β-1,3-galactosyltransferase [Homo sapiens], encoded by B3GALT4 (O96024)
8. CMP-N-acetyl-β-neuraminate + a ganglioside GT1c => a ganglioside GQ1c + CMP + H+ (EC 2.4.3.2)
   enzyme: ganglioside GT1c alpha-2,3-N-acetylneuraminyltransferase [Homo sapiens], encoded by ST3GAL3 (Q11203); located in membrane, Golgi apparatus
9. CMP-N-acetyl-β-neuraminate + a ganglioside GQ1c => a ganglioside GP1c + CMP + H+ (EC 2.4.3.8)
   enzyme: ganglioside GQ1c α-2,8-sialyltransferase [Homo sapiens], encoded by ST8SIA1 (Q92185); located in membrane, Golgi apparatus
10. UDP-N-acetyl-α-D-galactosamine + a ganglioside GD3 => a ganglioside GD2 + H+ + UDP (EC 2.4.1.92)
   enzyme: ganglioside GD3 β-1,4 N-acetylgalactosaminyltransferase [Homo sapiens], encoded by B4GALNT1 (Q00973); located in membrane, Golgi apparatus
   follows step 4
11. UDP-α-D-galactose + a ganglioside GD2 => a ganglioside GD1b + UDP + H+ (EC 2.4.1.62)
   enzyme: ganglioside GD2 β-1,3-galactosyltransferase [Homo sapiens], encoded by B3GALT4 (O96024)
12. CMP-N-acetyl-β-neuraminate + a ganglioside GD1b => a ganglioside GT1b + CMP + H+ (EC 2.4.3.2)
   enzyme: ganglioside GD1b alpha-2,3-N-acetylneuraminyltransferase [Homo sapiens], encoded by ST3GAL3 (Q11203); located in membrane, Golgi apparatus
13. CMP-N-acetyl-β-neuraminate + a ganglioside GT1b => a ganglioside GQ1b + CMP + H+ (EC 2.4.3.8)
   enzyme: ganglioside GT1b α-2,8-sialyltransferase [Homo sapiens], encoded by ST8SIA1 (Q92185); located in membrane, Golgi apparatus
14. UDP-N-acetyl-α-D-galactosamine + a ganglioside GM3 => a ganglioside GM2 + H+ + UDP (EC 2.4.1.92)
   enzyme: ganglioside GM3 β-1,4 N-acetylgalactosaminyltransferase [Homo sapiens], encoded by B4GALNT1 (Q00973); located in membrane, Golgi apparatus
   follows step 3
15. UDP-α-D-galactose + a ganglioside GM2 => a ganglioside GM1a + H+ + UDP (EC 2.4.1.62)
   enzyme: ganglioside GM2 β-1,3-galactosyltransferase [Homo sapiens], encoded by B3GALT4 (O96024)
16. CMP-N-acetyl-β-neuraminate + a ganglioside GM1a => a ganglioside GD1a + CMP + H+ (EC 2.4.3.2)
   enzyme: ganglioside GM1a α-2,3-N-acetylneuraminyltransferase [Homo sapiens], encoded by ST3GAL3 (Q11203); located in membrane, Golgi apparatus
   enzyme: ganglioside GM1 α-2,3-sialyltransferase [Homo sapiens], encoded by ST3GAL2 (Q16842); located in membrane, Golgi apparatus
17. CMP-N-acetyl-β-neuraminate + a ganglioside GD1a => a ganglioside GT1a + CMP + H+ (EC 2.4.3.8)
   enzyme: ganglioside GD1a α-2,8-sialyltransferase [Homo sapiens], encoded by ST8SIA1 (Q92185); located in membrane, Golgi apparatus
18. UDP-N-acetyl-α-D-galactosamine + a lactosylceramide => a ganglioside GA2 + H+ + UDP (EC 2.4.1.92)
   enzyme: lactosylceramide β-1,4 N-acetylgalactosaminyltransferase [Homo sapiens], encoded by B4GALNT1 (Q00973); located in membrane, Golgi apparatus
   follows step 2
19. UDP-α-D-galactose + a ganglioside GA2 => a ganglioside GA1 + UDP + H+ (EC 2.4.1.62)
   enzyme: ganglioside GA2 β-1,3-galactosyltransferase [Homo sapiens], encoded by B3GALT4 (O96024)
20. CMP-N-acetyl-β-neuraminate + a ganglioside GA1 => a ganglioside GM1b + CMP + H+ (EC 2.4.3.4)
   enzyme: ganglioside GA1 alpha-2,3-sialyltransferase [Homo sapiens], encoded by ST3GAL2 (Q16842); located in membrane, Golgi apparatus
21. CMP-N-acetyl-β-neuraminate + a ganglioside GM1b => a ganglioside GD1c + CMP + H+ (EC 2.4.3.8)
   enzyme: ganglioside GM1b α-2,8-sialyltransferase [Homo sapiens], encoded by ST8SIA1 (Q92185); located in membrane, Golgi apparatus
22. CMP-N-acetyl-β-neuraminate + a lactosylceramide => an N-acetyl-α-neuraminyl-(2→6)-β-galactosyl-(1→4)-β-D-glucosyl-(1↔1)-ceramide + CMP + H+ (EC 2.4.3.1)
   enzyme: lactosylceramide α-2,6-sialyltransferase [Homo sapiens], encoded by ST6GAL1 (P15907); located in membrane, Golgi apparatus
   follows step 2

Genes (9): UGCG, B4GALT6, ST3GAL5, ST8SIA1, B4GALNT1, B3GALT4, ST3GAL3, ST3GAL2, ST6GAL1

Pathway name: ganglio-series glycosphingolipids biosynthesis

Identifier: PWY-7836
Synonyms: ganglioglycosphingolipids biosynthesis; ganglioside biosynthesis
Pathway class: Sphingolipid Biosynthesis
Part of: superpathway of glycosphingolipids biosynthesis
Expected taxonomic range: Metazoa
